phosphoinositide (PIK) Complex

Organism: Homo sapiens

Subunits:
Phosphatidylinositol-4,5-bisphosphate 3-kinase catalytic subunit alpha isoform (PIK3CA, UniProt P42336), EC 2.7.1.153; 2.7.11.1. Phosphorylates PtdIns, PtdIns4P and PtdIns(4,5)P2 with a preference for PtdIns(4,5)P2
Phosphatidylinositol 3-kinase regulatory subunit alpha (PIK3R1, UniProt P27986). Binds to activated (phosphorylated) protein-Tyr kinases, through its SH2 domain, and acts as an adapter, mediating the association of the p110 catalytic unit to the plasma membrane. Necessary for the insulin-stimulated increase in glucose uptake and glycogen synthesis in insulin-sensitive tissues
Phosphatidylinositol-4,5-bisphosphate 3-kinase catalytic subunit gamma isoform (PIK3CG, UniProt P48736), EC 2.7.1.153; 2.7.11.1. 3-phosphorylates the cellular phosphoinositide PtdIns- 4,5-biphosphate (PtdIns(4,5)P2) to produce PtdIns-3, 4,5- triiphosphate (PtdIns(3,4,5)P3). Links G-protein coupled receptor activation to the secondary messenger PtdIns(3,4,5)P3 production

Regulation:
GTPase HRas activates (+) phosphoinositide (PIK) Complex
phosphoinositide (PIK) Complex activates (+) Proto-oncogene vav